A biochemical reaction

Equation
GDP-mannose + 2-O-(alpha-D-Glucopyranosyl)-3-phospho-D-glycerate <=> GDP + 2-O-[2-O-(alpha-D-Mannopyranosyl)-alpha-D-glucopyranosyl]-3-phospho-D-glycerate

Compounds
* GDP (C00035, C10H15N5O11P2)
* GDP-mannose (C00096, C16H25N5O16P2)
* 2-O-(alpha-D-Glucopyranosyl)-3-phospho-D-glycerate (C19791, C9H17O12P)
* 2-O-[2-O-(alpha-D-Mannopyranosyl)-alpha-D-glucopyranosyl]-3-phospho-D-glycerate (C19793, C15H27O17P)

Substrate-product pairs
* GDP / GDP-mannose (RC00005)
* 2-O-(alpha-D-Glucopyranosyl)-3-phospho-D-glycerate / 2-O-[2-O-(alpha-D-Mannopyranosyl)-alpha-D-glucopyranosyl]-3-phospho-D-glycerate (RC00049)

Name of this reaction: GDP-mannose:2-O-(alpha-D-glucosyl)-3-phospho-D-glycerate 2-O-alpha-D-mannosyltransferase
KEGG reaction R09667

Enzymes
* mannosylglucosyl-3-phosphoglycerate synthase (EC 2.4.1.270)

Cross-references
* RHEA: 31326
